Pathway figure: Advances in Xanthine Oxidase Inhibition: A Review of Potential Bioactive Synthetic Compounds
Paper: Advances in Xanthine Oxidase Inhibition: A Review of Potential Bioactive Synthetic Compounds. Giorgio Antoniolli, et al. Arch Pharm (Weinheim). 2025 Aug 21;358(8). PMC12369460, F3
Possible Homo sapiens genes, matched automatically to the figure's text: IMPA1, BRAP, ATP8A2, APRT, MFAP1, WDTC1, NT5C2

Caption: Scheme of the purine degradation pathway leading to the formation of uric acid
